Taurocholic Acid (part 1 of 2)
Homo sapiens, Comparative Toxicogenomics Database, MeSH D013656

Taurocholic Acid results in increased expression of mRNA:
- BLVRA, NR0B2, NR1H4, NR1I2, SLC23A1, SLC23A2 (PMID 18706437)
- MIR1178, MIR374, MIR4717, MIR488, MIR590 (PMID 28851649)
- IL6, MMP2, MMP9, TNF (PMID 26518876)
- CCND1 (PMID 18512153)

Taurocholic Acid results in increased expression of protein:
- BCL2, CCND1, CCNE1, MYC (PMID 18512153)
- MMP2, MMP9, PTGS2 (PMID 26518876)

Taurocholic Acid results in increased phosphorylation of protein:
- EGFR, MAPK1, RELA (PMID 26518876)
- MAPK3, STAT3 (PMID 18512153)

Taurocholic Acid results in increased activity of protein:
- ABCC3 (PMID 17569508)
- NR1H4 (PMID 17567710)

Taurocholic Acid results in decreased expression of protein:
- APOA1 (PMID 19445040)
- VCAM1 (PMID 28851649)

Taurocholic Acid affects the localization of protein modified form:
- RELA (PMID 26518876)

Interactions in context:
- ABCA8 protein affects the transport of Taurocholic Acid (PMID 12379217)
- 2-methoxy-N-(3-(4-((3-methyl-4-((6-methyl-3-pyridinyl)oxy)phenyl)amino)-6-quinazolinyl)-2-propenyl)acetamide inhibits the reaction [ABCB11 protein results in increased import of Taurocholic Acid] (PMID 19223659)
- 3-(6-isobutyl-9-methoxy-1,4-dioxo-1,2,3,4,6,7,12,12a-octahydropyrazino(1',2'-1,6)pyrido(3,4-b)indol-3-yl)propionic acid tert-butyl ester inhibits the reaction [ABCB11 protein results in increased transport of Taurocholic Acid] (PMID 24014644)
- ABCB11 protein affects the import of Taurocholic Acid (PMID 15901796)
- ABCB11 protein affects the transport of Taurocholic Acid (PMID 15791618, 16039748)
- ABCB11 protein results in increased export of Taurocholic Acid (PMID 20147439, 20829430, 25862123)
- ABCB11 protein results in increased import of Taurocholic Acid (PMID 19223659)
- ABCB11 protein results in increased transport of Taurocholic Acid (PMID 24014644, 27676153, 31348918)
- ABCB11 protein results in increased uptake of Taurocholic Acid (PMID 30639138)
- Amiodarone inhibits the reaction [ABCB11 protein results in increased transport of Taurocholic Acid] (PMID 24014644)
- Astemizole inhibits the reaction [ABCB11 protein results in increased transport of Taurocholic Acid] (PMID 24014644)
- Atazanavir Sulfate inhibits the reaction [ABCB11 protein results in increased transport of Taurocholic Acid] (PMID 24014644)
- Atenolol inhibits the reaction [ABCB11 protein results in increased transport of Taurocholic Acid] (PMID 24014644)
- Atorvastatin inhibits the reaction [ABCB11 protein affects the import of Taurocholic Acid] (PMID 15901796)
- Atorvastatin inhibits the reaction [ABCB11 protein results in increased transport of Taurocholic Acid] (PMID 24014644)
- Atropine inhibits the reaction [ABCB11 protein results in increased transport of Taurocholic Acid] (PMID 24014644)
- Benzbromarone inhibits the reaction [ABCB11 protein results in increased transport of Taurocholic Acid] (PMID 24014644)
- bisbenzimide ethoxide trihydrochloride inhibits the reaction [ABCB11 protein results in increased transport of Taurocholic Acid] (PMID 24014644)
- Bosentan inhibits the reaction [ABCB11 protein results in increased transport of Taurocholic Acid] (PMID 24014644)
- Budesonide inhibits the reaction [ABCB11 protein results in increased transport of Taurocholic Acid] (PMID 24014644)
- Calcium deficiency inhibits the reaction [ABCB11 protein results in increased export of Taurocholic Acid] (PMID 25862123)
- Cefaclor inhibits the reaction [ABCB11 protein results in increased transport of Taurocholic Acid] (PMID 24014644)
- Celecoxib inhibits the reaction [ABCB11 protein results in increased transport of Taurocholic Acid] (PMID 24014644)
- cerivastatin inhibits the reaction [ABCB11 protein affects the import of Taurocholic Acid] (PMID 15901796)
- cerivastatin inhibits the reaction [ABCB11 protein results in increased transport of Taurocholic Acid] (PMID 24014644)
- chelerythrine inhibits the reaction [ABCB11 protein results in increased transport of Taurocholic Acid] (PMID 24014644)
- Cholates inhibits the reaction [ABCB11 protein results in increased transport of Taurocholic Acid] (PMID 24014644)
- Cholic Acid inhibits the reaction [ABCB11 protein results in increased transport of Taurocholic Acid] (PMID 24014644)
- Clarithromycin inhibits the reaction [ABCB11 protein results in increased transport of Taurocholic Acid] (PMID 24014644)
- Clotrimazole inhibits the reaction [ABCB11 protein results in increased transport of Taurocholic Acid] (PMID 24014644)
- Cyclosporine inhibits the reaction [ABCB11 protein results in increased transport of Taurocholic Acid] (PMID 24014644)
- Dehydroepiandrosterone Sulfate inhibits the reaction [ABCB11 protein results in increased transport of Taurocholic Acid] (PMID 24014644)
- Diclofenac inhibits the reaction [ABCB11 protein results in increased transport of Taurocholic Acid] (PMID 24014644)
- Diethylstilbestrol inhibits the reaction [ABCB11 protein results in increased transport of Taurocholic Acid] (PMID 24014644)
- Dipyridamole inhibits the reaction [ABCB11 protein results in increased transport of Taurocholic Acid] (PMID 24014644)
- Disulfiram inhibits the reaction [ABCB11 protein results in increased transport of Taurocholic Acid] (PMID 24014644)
- efavirenz inhibits the reaction [ABCB11 protein results in increased transport of Taurocholic Acid] (PMID 24014644)
- Elacridar inhibits the reaction [ABCB11 protein results in increased transport of Taurocholic Acid] (PMID 24014644)
- ergocristine inhibits the reaction [ABCB11 protein results in increased transport of Taurocholic Acid] (PMID 24014644)
- Erythromycin inhibits the reaction [ABCB11 protein results in increased transport of Taurocholic Acid] (PMID 24014644)
- Ezetimibe inhibits the reaction [ABCB11 protein results in increased transport of Taurocholic Acid] (PMID 24014644)
- Felodipine inhibits the reaction [ABCB11 protein results in increased transport of Taurocholic Acid] (PMID 24014644)
- Fenofibrate inhibits the reaction [ABCB11 protein results in increased transport of Taurocholic Acid] (PMID 24014644)
- Floxacillin inhibits the reaction [ABCB11 protein results in increased transport of Taurocholic Acid] (PMID 24014644)
- Fluvastatin inhibits the reaction [ABCB11 protein affects the import of Taurocholic Acid] (PMID 15901796)
- Fluvoxamine inhibits the reaction [ABCB11 protein results in increased transport of Taurocholic Acid] (PMID 24014644)
- Fusidic Acid inhibits the reaction [ABCB11 protein results in increased transport of Taurocholic Acid] (PMID 24014644, 27676153)
- glimepiride inhibits the reaction [ABCB11 protein results in increased transport of Taurocholic Acid] (PMID 24014644)
- Glipizide inhibits the reaction [ABCB11 protein results in increased transport of Taurocholic Acid] (PMID 24014644)
- Glyburide inhibits the reaction [ABCB11 protein results in increased transport of Taurocholic Acid] (PMID 24014644, 31348918)
- Glycyrrhizic Acid inhibits the reaction [ABCB11 protein results in increased transport of Taurocholic Acid] (PMID 24014644)
- Imatinib Mesylate inhibits the reaction [ABCB11 protein results in increased transport of Taurocholic Acid] (PMID 24014644)
- Indinavir inhibits the reaction [ABCB11 protein results in increased transport of Taurocholic Acid] (PMID 24014644)
- Indocyanine Green inhibits the reaction [ABCB11 protein results in increased transport of Taurocholic Acid] (PMID 24014644)
- Indomethacin inhibits the reaction [ABCB11 protein results in increased transport of Taurocholic Acid] (PMID 24014644)
- Isradipine inhibits the reaction [ABCB11 protein results in increased transport of Taurocholic Acid] (PMID 24014644)
- Ketoconazole inhibits the reaction [ABCB11 protein results in increased transport of Taurocholic Acid] (PMID 24014644)
- Kynurenic Acid inhibits the reaction [ABCB11 protein results in increased uptake of Taurocholic Acid] (PMID 30639138)
- Lopinavir inhibits the reaction [ABCB11 protein results in increased transport of Taurocholic Acid] (PMID 24014644)
- Loratadine inhibits the reaction [ABCB11 protein results in increased transport of Taurocholic Acid] (PMID 24014644)
- Losartan inhibits the reaction [ABCB11 protein results in increased transport of Taurocholic Acid] (PMID 24014644)
- Lovastatin inhibits the reaction [ABCB11 protein results in increased transport of Taurocholic Acid] (PMID 24014644)
- Midazolam inhibits the reaction [ABCB11 protein results in increased transport of Taurocholic Acid] (PMID 24014644)
- Mifepristone inhibits the reaction [ABCB11 protein results in increased transport of Taurocholic Acid] (PMID 24014644)
- morin inhibits the reaction [ABCB11 protein results in increased transport of Taurocholic Acid] (PMID 24014644)
- Naproxen inhibits the reaction [ABCB11 protein results in increased transport of Taurocholic Acid] (PMID 24014644)
- nefazodone inhibits the reaction [ABCB11 protein results in increased transport of Taurocholic Acid] (PMID 24014644)
- Nelfinavir inhibits the reaction [ABCB11 protein results in increased transport of Taurocholic Acid] (PMID 24014644)
- Nicardipine inhibits the reaction [ABCB11 protein results in increased transport of Taurocholic Acid] (PMID 24014644)
- Nifedipine inhibits the reaction [ABCB11 protein results in increased transport of Taurocholic Acid] (PMID 24014644)
- Nitrendipine inhibits the reaction [ABCB11 protein results in increased transport of Taurocholic Acid] (PMID 24014644)
- Nitrofurantoin inhibits the reaction [ABCB11 protein results in increased transport of Taurocholic Acid] (PMID 24014644)
- Ofloxacin inhibits the reaction [ABCB11 protein results in increased transport of Taurocholic Acid] (PMID 24014644)
- olmesartan inhibits the reaction [ABCB11 protein results in increased transport of Taurocholic Acid] (PMID 24014644)
- pilsicainide inhibits the reaction [ABCB11 protein results in increased transport of Taurocholic Acid] (PMID 24014644)
- pitavastatin inhibits the reaction [ABCB11 protein affects the import of Taurocholic Acid] (PMID 15901796)
- pitavastatin inhibits the reaction [ABCB11 protein results in increased transport of Taurocholic Acid] (PMID 24014644)
- Pravastatin inhibits the reaction [ABCB11 protein affects the import of Taurocholic Acid] (PMID 15901796)
- Progesterone inhibits the reaction [ABCB11 protein results in increased transport of Taurocholic Acid] (PMID 24014644)
- Ranolazine inhibits the reaction [ABCB11 protein results in increased transport of Taurocholic Acid] (PMID 24014644)
- repaglinide inhibits the reaction [ABCB11 protein results in increased transport of Taurocholic Acid] (PMID 24014644)
- Reserpine inhibits the reaction [ABCB11 protein results in increased transport of Taurocholic Acid] (PMID 24014644)
- Rifampin inhibits the reaction [ABCB11 protein results in increased transport of Taurocholic Acid] (PMID 24014644)
- Ritonavir inhibits the reaction [ABCB11 protein results in increased transport of Taurocholic Acid] (PMID 24014644)
- Rosiglitazone inhibits the reaction [ABCB11 protein results in increased transport of Taurocholic Acid] (PMID 24014644)
- Rosuvastatin Calcium inhibits the reaction [ABCB11 protein affects the import of Taurocholic Acid] (PMID 15901796)
- Saquinavir inhibits the reaction [ABCB11 protein results in increased transport of Taurocholic Acid] (PMID 24014644)
- Silymarin inhibits the reaction [ABCB11 protein results in increased transport of Taurocholic Acid] (PMID 24014644)
- simvastatin acid inhibits the reaction [ABCB11 protein affects the import of Taurocholic Acid] (PMID 15901796)
- Simvastatin inhibits the reaction [ABCB11 protein results in increased transport of Taurocholic Acid] (PMID 24014644)
- Spironolactone inhibits the reaction [ABCB11 protein results in increased transport of Taurocholic Acid] (PMID 24014644)
- Sulfamethoxazole inhibits the reaction [ABCB11 protein results in increased transport of Taurocholic Acid] (PMID 24014644)
- Sulfinpyrazone inhibits the reaction [ABCB11 protein results in increased transport of Taurocholic Acid] (PMID 24014644)
- Taurolithocholic Acid inhibits the reaction [ABCB11 protein results in increased transport of Taurocholic Acid] (PMID 24014644)
- Telmisartan inhibits the reaction [ABCB11 protein results in increased transport of Taurocholic Acid] (PMID 24014644)
- Terfenadine inhibits the reaction [ABCB11 protein results in increased transport of Taurocholic Acid] (PMID 24014644)
- Tinidazole inhibits the reaction [ABCB11 protein results in increased transport of Taurocholic Acid] (PMID 24014644)
- tipranavir inhibits the reaction [ABCB11 protein results in increased transport of Taurocholic Acid] (PMID 24014644)
- Troglitazone inhibits the reaction [ABCB11 protein results in increased transport of Taurocholic Acid] (PMID 24014644)
- verlukast inhibits the reaction [ABCB11 protein results in increased transport of Taurocholic Acid] (PMID 24014644)
- Vinblastine inhibits the reaction [ABCB11 protein results in increased transport of Taurocholic Acid] (PMID 24014644)
- Taurocholic Acid inhibits the reaction [ABCC1 protein results in increased export of 2',7'-bis-(carboxypropyl)-5(6)-carboxyfluorescein] (PMID 16101123)
- 4-cresylglucuronide promotes the reaction [ABCC3 protein results in increased uptake of Taurocholic Acid] (PMID 30639138)
- ABCC3 protein results in increased uptake of Taurocholic Acid (PMID 30639138)
- hippuric acid promotes the reaction [ABCC3 protein results in increased uptake of Taurocholic Acid] (PMID 30639138)
- Sorafenib inhibits the reaction [Taurocholic Acid results in increased expression of BCL2 protein] (PMID 18512153)
- CAV1 protein results in increased secretion of Taurocholic Acid (PMID 14647059)
- CAV2 protein results in increased secretion of Taurocholic Acid (PMID 14647059)
- Sorafenib inhibits the reaction [Taurocholic Acid results in increased expression of CCND1 mRNA] (PMID 18512153)
- Sorafenib inhibits the reaction [Taurocholic Acid results in increased expression of CCND1 protein] (PMID 18512153, 18840136)
- U 0126 inhibits the reaction [Taurocholic Acid results in increased expression of CCND1 protein] (PMID 18512153)
- Sorafenib inhibits the reaction [Taurocholic Acid results in increased expression of CCNE1 protein] (PMID 18512153)
- U 0126 inhibits the reaction [Taurocholic Acid results in increased expression of CCNE1 protein] (PMID 18512153)
- Taurocholic Acid inhibits the reaction [Polyphenols results in decreased activity of CEL protein] (PMID 16099206)
- JTE 013 inhibits the reaction [Taurocholic Acid results in increased phosphorylation of EGFR protein] (PMID 26518876)
- S1PR2 mRNA promotes the reaction [Taurocholic Acid results in increased phosphorylation of EGFR protein] (PMID 26518876)
- IL1B protein results in decreased import of Taurocholic Acid (PMID 30876886)
- [TNF protein co-treated with IL6 protein co-treated with IL1B protein] results in decreased import of Taurocholic Acid (PMID 30876886)
- IL6 protein results in decreased import of Taurocholic Acid (PMID 30876886)
- JTE 013 inhibits the reaction [Taurocholic Acid results in increased expression of IL6 mRNA] (PMID 26518876)
- JTE 013 inhibits the reaction [Taurocholic Acid results in increased phosphorylation of MAPK1 protein] (PMID 26518876)
- U 0126 inhibits the reaction [Taurocholic Acid results in increased phosphorylation of MAPK1 protein] (PMID 26518876)
- JTE 013 inhibits the reaction [Taurocholic Acid results in increased phosphorylation of MAPK3 protein] (PMID 26518876)
- Sorafenib inhibits the reaction [Taurocholic Acid results in increased phosphorylation of MAPK3 protein] (PMID 18512153)
- U 0126 inhibits the reaction [Taurocholic Acid results in increased phosphorylation of MAPK3 protein] (PMID 26518876)
- JTE 013 inhibits the reaction [Taurocholic Acid results in increased expression of MMP2 mRNA] (PMID 26518876)
- JTE 013 inhibits the reaction [Taurocholic Acid results in increased expression of MMP2 protein] (PMID 26518876)
- JTE 013 inhibits the reaction [Taurocholic Acid results in increased expression of MMP9 mRNA] (PMID 26518876)
- JTE 013 inhibits the reaction [Taurocholic Acid results in increased expression of MMP9 protein] (PMID 26518876)
- Sorafenib inhibits the reaction [Taurocholic Acid results in increased expression of MYC protein] (PMID 18512153)
- epiallopregnanolone sulfate inhibits the reaction [NR1H4 protein results in increased export of Taurocholic Acid] (PMID 22961653)
- GW 4064 promotes the reaction [NR1H4 protein results in increased export of Taurocholic Acid] (PMID 22961653)
- NR1H4 protein results in increased export of Taurocholic Acid (PMID 22961653)
- Taurocholic Acid binds to and results in increased activity of NR1H4 protein (PMID 19445040)
- JTE 013 inhibits the reaction [Taurocholic Acid results in increased expression of PTGS2 protein] (PMID 26518876)
- MK 2206 inhibits the reaction [Taurocholic Acid results in increased expression of PTGS2 protein] (PMID 26518876)
- S1PR2 mRNA promotes the reaction [Taurocholic Acid results in increased expression of PTGS2 protein] (PMID 26518876)
- U 0126 inhibits the reaction [Taurocholic Acid results in increased expression of PTGS2 protein] (PMID 26518876)
- JTE 013 inhibits the reaction [Taurocholic Acid affects the localization of RELA protein modified form] (PMID 26518876)
- Taurocholic Acid results in increased activity of and results in increased uptake of S1PR2 protein (PMID 26518876)
- 4-cresol sulfate inhibits the reaction [SLC10A1 protein results in increased uptake of Taurocholic Acid] (PMID 30639138)
- Acetamides analog inhibits the reaction [SLC10A1 protein results in increased transport of Taurocholic Acid] (PMID 22641618)
- Acetanilides analog promotes the reaction [SLC10A1 protein results in increased transport of Taurocholic Acid] (PMID 22641618)
- Anthraquinones analog inhibits the reaction [SLC10A1 protein results in increased transport of Taurocholic Acid] (PMID 22641618)
- Benzenesulfonates analog inhibits the reaction [SLC10A1 protein results in increased transport of Taurocholic Acid] (PMID 22641618)
- betulin affects the reaction [SLC10A1 protein results in increased uptake of Taurocholic Acid] (PMID 34079822)
- Betulinic Acid inhibits the reaction [SLC10A1 protein results in increased uptake of Taurocholic Acid] (PMID 34079822)
- Bile Acids and Salts inhibits the reaction [SLC10A1 protein results in increased uptake of Taurocholic Acid] (PMID 19464309)
- bisphenol A inhibits the reaction [[Sodium co-treated with SLC10A1 protein] results in increased uptake of Taurocholic Acid] (PMID 27989701)
- bisphenol F inhibits the reaction [[Sodium co-treated with SLC10A1 protein] results in increased uptake of Taurocholic Acid] (PMID 27989701)
